Characterised fungal biosynthetic genes: elsinochromes (FunBGCs)

Organism: Elsinoe fawcettii

Genes, in cluster order
- EfHP4 (ABZ82012.1; 122 aa, +): hypothetical protein EfHP4

References: PMID 18957608